Relations of Homo sapiens SLC8B1 in PhosphoSitePlus, through Pathway Commons

SLC8B1 has its phosphorylation controlled by PRKACA [PMID 26440884, 36476859].